Curated chemical-gene interactions, Comparative Toxicogenomics Database
Organism: Homo sapiens

The compound results in increased expression of mRNA:
- MMP1, MMP3, MMP9, PTGS2, TIMP1 (PMID 16330497)
- CD36 (PMID 17360047)
- DDIT3 (PMID 21949157)

The compound results in decreased expression of mRNA:
- ABCG2, CGA, CGB3, ERVFRD-1, ERVW-1 (PMID 30610963)

The compound results in increased expression of protein:
- CD36 (PMID 17360047)
- DDIT3 (PMID 26513129)
- F3 (PMID 27556861)
- PTGS2 (PMID 16330497)
- SELP (PMID 27151562)

The compound affects the activity of protein:
- CNR1, CNR2 (PMID 19147270)

The compound results in increased phosphorylation of protein:
- MAPK1, MAPK3 (PMID 21179406)

The compound results in decreased expression of protein:
- ABCG2 (PMID 30610963)

The compound results in decreased activity of protein:
- BDKRB1 (PMID 19022239)

The compound results in increased activity of:
- CNR1 (PMID 10871313)

The compound binds to protein:
- CNR2 (PMID 10688601)

The compound results in decreased phosphorylation of protein:
- CREB1 (PMID 30610963)

The compound results in increased cleavage of protein:
- PARP1 (PMID 29441458)

The compound results in increased activity of protein:
- TRPV1 (PMID 17913835)

Interactions in context:
- ABCB1 protein results in increased export of the compound (PMID 30102254)
- 8-Bromo Cyclic Adenosine Monophosphate inhibits the reaction [the compound results in decreased expression of ABCG2 mRNA] (PMID 30610963)
- the compound affects the reaction [O,O-diethyl O-3,5,6-trichloro-2-pyridyl phosphate affects the expression of ABCG2 mRNA] (PMID 34756920)
- the compound inhibits the reaction [CREB1 protein modified form binds to ABCG2 promoter] (PMID 30610963)
- Colforsin inhibits the reaction [the compound inhibits the reaction [CREB1 protein modified form binds to ABCG2 promoter]] (PMID 30610963)
- iodopravadoline inhibits the reaction [the compound results in decreased expression of ABCG2 mRNA] (PMID 30610963)
- the compound affects the reaction [O,O-diethyl O-3,5,6-trichloro-2-pyridyl phosphate affects the expression of ACOX1 mRNA] (PMID 34756920)
- the compound affects the reaction [O,O-diethyl O-3,5,6-trichloro-2-pyridyl phosphate affects the expression of AGPAT2 mRNA] (PMID 34756920)
- the compound promotes the reaction [CNR1 protein affects the localization of ARRB2 protein] (PMID 31024316)
- AM 251 inhibits the reaction [the compound results in decreased activity of BDKRB1 protein] (PMID 19022239)
- 2-(2-amino-3-methoxyphenyl)-4H-1-benzopyran-4-one inhibits the reaction [the compound results in increased activity of CNR1] (PMID 10871313)
- CNR1 affects the reaction [TRPV1 affects the susceptibility to the compound] (PMID 15453094)
- Pertussis Toxin inhibits the reaction [the compound results in increased activity of CNR1] (PMID 10871313)
- Rimonabant inhibits the reaction [the compound results in increased activity of CNR1] (PMID 10871313)
- the compound binds to and results in increased activity of CNR2 protein (PMID 10617657, 30102254)
- CNR2 affects the reaction [TRPV1 affects the susceptibility to the compound] (PMID 15453094)
- the compound inhibits the reaction [Colforsin results in increased phosphorylation of CREB1 protein] (PMID 30610963)
- cannabichromene inhibits the reaction [CYP2J2 protein results in increased metabolism of the compound] (PMID 29689453)
- Cannabidiol inhibits the reaction [CYP2J2 protein results in increased metabolism of the compound] (PMID 29689453)
- cannabigerol inhibits the reaction [CYP2J2 protein results in increased metabolism of the compound] (PMID 29689453)
- Cannabinol inhibits the reaction [CYP2J2 protein results in increased metabolism of the compound] (PMID 29689453)
- CYP2J2 protein results in increased metabolism of the compound (PMID 29689453)
- delta-8-tetrahydrocannabinol inhibits the reaction [CYP2J2 protein results in increased metabolism of the compound] (PMID 29689453)
- Dronabinol inhibits the reaction [CYP2J2 protein results in increased metabolism of the compound] (PMID 29689453)
- 6-hydroxy-2,5,7,8-tetramethylchroman-2-carboxylic acid inhibits the reaction [the compound results in increased expression of DDIT3 protein] (PMID 26513129)
- the compound promotes the reaction [IL1B protein results in increased expression of F3 protein] (PMID 27556861)
- the compound affects the reaction [[Lipopolysaccharides co-treated with IFNG] results in increased secretion of TNF] (PMID 12813001)
- the compound inhibits the reaction [[Lipopolysaccharides co-treated with IFNG] results in increased secretion of IL1B] (PMID 12813001)
- LEP protein results in decreased abundance of the compound (PMID 16154199)
- LEP protein results in decreased activity of the compound (PMID 16154199)
- LEP protein results in decreased transport of the compound (PMID 16154199)
- 2-(2-amino-3-methoxyphenyl)-4H-1-benzopyran-4-one inhibits the reaction [the compound results in increased phosphorylation of and results in increased activity of MAPK1 protein] (PMID 19477951)
- 2-(4-morpholinyl)-8-phenyl-4H-1-benzopyran-4-one inhibits the reaction [the compound results in increased phosphorylation of and results in increased activity of MAPK1 protein] (PMID 19477951)
- 4-amino-5-(4-methylphenyl)-7-(tert-butyl)pyrazolo(3,4-d)pyrimidine inhibits the reaction [the compound results in increased phosphorylation of and results in increased activity of MAPK1 protein] (PMID 19477951)
- AM 251 inhibits the reaction [the compound results in increased phosphorylation of and results in increased activity of MAPK1 protein] (PMID 19477951)
- the compound results in increased phosphorylation of and results in increased activity of MAPK1 protein (PMID 19477951)
- Hydrogen Peroxide promotes the reaction [the compound results in increased phosphorylation of MAPK1 protein] (PMID 21179406)
- JTE 907 inhibits the reaction [the compound results in increased phosphorylation of and results in increased activity of MAPK1 protein] (PMID 19477951)
- Pertussis Toxin inhibits the reaction [the compound results in increased phosphorylation of and results in increased activity of MAPK1 protein] (PMID 19477951)
- Wortmannin inhibits the reaction [the compound results in increased phosphorylation of and results in increased activity of MAPK1 protein] (PMID 19477951)
- 2-(2-amino-3-methoxyphenyl)-4H-1-benzopyran-4-one inhibits the reaction [the compound results in increased phosphorylation of and results in increased activity of MAPK3 protein] (PMID 19477951)
- 2-(4-morpholinyl)-8-phenyl-4H-1-benzopyran-4-one inhibits the reaction [the compound results in increased phosphorylation of and results in increased activity of MAPK3 protein] (PMID 19477951)
- 4-amino-5-(4-methylphenyl)-7-(tert-butyl)pyrazolo(3,4-d)pyrimidine inhibits the reaction [the compound results in increased phosphorylation of and results in increased activity of MAPK3 protein] (PMID 19477951)
- AM 251 inhibits the reaction [the compound results in increased phosphorylation of and results in increased activity of MAPK3 protein] (PMID 19477951)
- the compound results in increased phosphorylation of and results in increased activity of MAPK3 protein (PMID 19477951)
- Hydrogen Peroxide promotes the reaction [the compound results in increased phosphorylation of MAPK3 protein] (PMID 21179406)
- JTE 907 inhibits the reaction [the compound results in increased phosphorylation of and results in increased activity of MAPK3 protein] (PMID 19477951)
- Pertussis Toxin inhibits the reaction [the compound results in increased phosphorylation of and results in increased activity of MAPK3 protein] (PMID 19477951)
- Wortmannin inhibits the reaction [the compound results in increased phosphorylation of and results in increased activity of MAPK3 protein] (PMID 19477951)
- N-(2-cyclohexyloxy-4-nitrophenyl)methanesulfonamide inhibits the reaction [the compound results in increased expression of MMP9 mRNA] (PMID 16330497)
- the compound binds to and results in increased activity of PPARA protein (PMID 17906680)
- the compound inhibits the reaction [thrombin receptor-activating peptide SFLLRNPNDKY results in increased expression of SELP protein] (PMID 27151562)
- N-(2-cyclohexyloxy-4-nitrophenyl)methanesulfonamide inhibits the reaction [the compound results in increased expression of TIMP1 mRNA] (PMID 16330497)
- 3-(4-t-butylphenyl)-N-(2,3-dihydrobenzo(b)(1,4)dioxin-6-yl)acrylamide inhibits the reaction [the compound promotes the reaction [TRPV1 protein results in increased uptake of Calcium]] (PMID 15615864)
- the compound binds to and results in increased activity of TRPV1 protein (PMID 11278420)
- capsazepine inhibits the reaction [the compound binds to and results in increased activity of TRPV1 protein] (PMID 11278420)
- Egtazic Acid inhibits the reaction [the compound binds to and results in increased activity of TRPV1 protein] (PMID 11278420)
- methyl arachidonylfluorophosphonate promotes the reaction [the compound binds to and results in increased activity of TRPV1 protein] (PMID 11278420)
- N-(2-methyl-3-hydroxyphenyl)-5,8,11,14-eicosatetraenamide inhibits the reaction [the compound binds to and results in increased activity of TRPV1 protein] (PMID 11278420)
- Nitroprusside promotes the reaction [the compound binds to and results in increased activity of TRPV1 protein] (PMID 11278420)
- Phenylmethylsulfonyl Fluoride promotes the reaction [the compound binds to and results in increased activity of TRPV1 protein] (PMID 11278420)
- Rimonabant inhibits the reaction [the compound binds to and results in increased activity of TRPV1 protein] (PMID 11278420)
- TRPV1 affects the susceptibility to the compound (PMID 15453094)
- TRPV1 protein results in increased susceptibility to the compound (PMID 21949157)

Effects on cell and tissue processes:
- the compound results in increased apoptotic chromosome condensation, in Endometrium, Cell Line, Tumor (PMID 29441458)
- the compound results in increased apoptotic process, in Neuroglia, Cell Line, Tumor (PMID 15361550)
- Celecoxib inhibits the reaction [the compound results in increased apoptotic process], in Neuroglia, Cell Line, Tumor (PMID 15361550)
- the compound inhibits the reaction [Colforsin results in increased cAMP biosynthetic process], in CHO Cells (PMID 26052038)
- the compound affects cAMP metabolic process, in Trophoblasts, Cell Line, Tumor, Intracellular Space (PMID 30610963)
- [the compound affects cAMP metabolic process] which results in decreased abundance of Cyclic AMP, in Trophoblasts, Cell Line, Tumor, Intracellular Space (PMID 30610963)
- the compound inhibits the reaction [[Colforsin affects cAMP metabolic process] which results in increased abundance of Cyclic AMP], in Trophoblasts, Cell Line, Tumor, Intracellular Space (PMID 30610963)
- [the compound results in decreased cellular response to amyloid-beta] which results in decreased cell death, in Neurons, Cell Line, Tumor (PMID 31104297)
- the compound results in increased cell death, in Liver, Hepatic Stellate Cells, Cells, Cultured (PMID 15841466)
- Glutathione inhibits the reaction [the compound results in increased cell death], in Liver, Hepatic Stellate Cells, Cells, Cultured (PMID 15841466)
- methyl-beta-cyclodextrin inhibits the reaction [the compound results in increased cell death], in Liver, Hepatic Stellate Cells, Cells, Cultured (PMID 15841466)
- the compound results in decreased cell population proliferation, in Liver, Hepatic Stellate Cells, Cells, Cultured (PMID 15841466)
- the compound affects cellular calcium ion homeostasis, in Endometrium, Cell Line, Tumor (PMID 29441458)
- iodoresiniferatoxin inhibits the reaction [the compound affects cellular calcium ion homeostasis], in Endometrium, Cell Line, Tumor (PMID 29441458)
- 6-hydroxy-2,5,7,8-tetramethylchroman-2-carboxylic acid inhibits the reaction [the compound results in decreased cellular metabolic process], in Colon, Cell Line, Tumor (PMID 26513129)
- the compound inhibits the reaction [APP protein modified form results in decreased cellular metabolic process], in Neurons, Cell Line, Tumor (PMID 28721267)
- the compound results in decreased cellular metabolic process, in Colon, Cell Line, Tumor (PMID 26513129)
- the compound results in decreased cellular metabolic process, in Endometrium, Cell Line, Tumor (PMID 29441458)
- [the compound results in increased susceptibility to Mitoxantrone] which results in decreased cellular metabolic process, in Trophoblasts, Cell Line, Tumor (PMID 30610963)
- [the compound results in increased susceptibility to perfluorooctane sulfonic acid] which results in decreased cellular metabolic process, in Trophoblasts, Cell Line, Tumor (PMID 30610963)
- [the compound results in increased susceptibility to Zearalenone] which results in decreased cellular metabolic process, in Trophoblasts, Cell Line, Tumor (PMID 30610963)
- [the compound results in increased susceptibility to Zeranol] which results in decreased cellular metabolic process, in Trophoblasts, Cell Line, Tumor (PMID 30610963)
- iodoresiniferatoxin inhibits the reaction [the compound results in decreased cellular metabolic process], in Endometrium, Cell Line, Tumor (PMID 29441458)
- the compound results in decreased cellular response to amyloid-beta, in Neurons, Cell Line, Tumor (PMID 31104297)
- 6-hydroxy-2,5,7,8-tetramethylchroman-2-carboxylic acid inhibits the reaction [the compound results in increased cysteine-type endopeptidase activity], in Colon, Cell Line, Tumor (PMID 26513129)
- the compound results in increased cysteine-type endopeptidase activity, in Colon, Cell Line, Tumor (PMID 26513129)
- the compound results in increased cysteine-type endopeptidase activity, in Endometrium, Cell Line, Tumor (PMID 29441458)
- iodoresiniferatoxin inhibits the reaction [the compound results in increased cysteine-type endopeptidase activity], in Endometrium, Cell Line, Tumor (PMID 29441458)
- AM 251 inhibits the reaction [the compound inhibits the reaction [[[Medroxyprogesterone Acetate co-treated with Estradiol co-treated with 8-Bromo Cyclic Adenosine Monophosphate] results in increased decidualization] which results in increased expression of PTGS2 protein]], in Endometrium, Stromal Cells, Cell Line, Transformed (PMID 26945481)
- AM 281 inhibits the reaction [the compound inhibits the reaction [[[Medroxyprogesterone Acetate co-treated with Estradiol co-treated with 8-Bromo Cyclic Adenosine Monophosphate] results in increased decidualization] which results in increased expression of PTGS2 protein]], in Endometrium, Stromal Cells, Cell Line, Transformed (PMID 26945481)
- the compound inhibits the reaction [[[Medroxyprogesterone Acetate co-treated with Estradiol co-treated with 8-Bromo Cyclic Adenosine Monophosphate] results in increased decidualization] which results in increased expression of PTGS2 protein], in Endometrium, Stromal Cells, Cell Line, Transformed (PMID 26945481)
- the compound inhibits the reaction [[[Medroxyprogesterone Acetate co-treated with Estradiol co-treated with 8-Bromo Cyclic Adenosine Monophosphate] results in increased decidualization] which results in increased secretion of IGFBP1 protein], in Endometrium, Stromal Cells, Cell Line, Transformed (PMID 26945481)
- the compound inhibits the reaction [[[Medroxyprogesterone Acetate co-treated with Estradiol co-treated with Cyclic AMP] results in increased decidualization] which results in increased expression of PTGS2 protein], in Decidua, Fibroblasts, Cells, Cultured (PMID 26945481)
- the compound inhibits the reaction [[[Medroxyprogesterone Acetate co-treated with Estradiol co-treated with Cyclic AMP] results in increased decidualization] which results in increased secretion of IGFBP1 protein], in Decidua, Fibroblasts, Cells, Cultured (PMID 26945481)
- [[Medroxyprogesterone Acetate co-treated with Estradiol co-treated with 8-Bromo Cyclic Adenosine Monophosphate] results in increased decidualization] which results in decreased abundance of the compound, in Endometrium, Stromal Cells, Cell Line, Transformed (PMID 26945481)
- [[Medroxyprogesterone Acetate co-treated with Estradiol co-treated with Cyclic AMP] results in increased decidualization] which results in decreased abundance of the compound, in Decidua, Fibroblasts, Cells, Cultured (PMID 26945481)
- the compound results in increased desensitization of G protein-coupled receptor signaling pathway by arrestin, in CHO Cells (PMID 26052038)
- 8-Bromo Cyclic Adenosine Monophosphate inhibits the reaction [[the compound results in decreased efflux transmembrane transporter activity] which results in decreased export of bisbenzimide ethoxide trihydrochloride], in Trophoblasts, Cell Line, Tumor (PMID 30610963)
- the compound results in decreased efflux transmembrane transporter activity, in Trophoblasts, Cell Line, Tumor (PMID 30610963)
- [the compound results in decreased efflux transmembrane transporter activity] which results in decreased export of bisbenzimide ethoxide trihydrochloride, in Trophoblasts, Cell Line, Tumor (PMID 30610963)
- [the compound results in decreased efflux transmembrane transporter activity] which results in decreased export of Zearalenone, in Trophoblasts, Cell Line, Tumor (PMID 30610963)
- Egtazic Acid inhibits the reaction [[lipopolysaccharide, Escherichia coli O111 B4 affects endocannabinoid signaling pathway] which results in increased abundance of the compound], in Lung, Macrophages, Cells, Cultured (PMID 26467187)
- [Hydrogen Peroxide affects endocannabinoid signaling pathway] which results in decreased abundance of the compound, in Fibroblasts, Cells, Cultured (PMID 28285367)
- [lipopolysaccharide, Escherichia coli O111 B4 affects endocannabinoid signaling pathway] which results in increased abundance of the compound, in Lung, Macrophages, Cells, Cultured (PMID 26467187)
- N-formyl-isoleucine-1-((3-hexyl-4-oxo-2-oxetanyl)methyl)dodecyl ester inhibits the reaction [[lipopolysaccharide, Escherichia coli O111 B4 affects endocannabinoid signaling pathway] which results in increased abundance of the compound], in Lung, Macrophages, Cells, Cultured (PMID 26467187)
- OMDM 169 promotes the reaction [[lipopolysaccharide, Escherichia coli O111 B4 affects endocannabinoid signaling pathway] which results in increased abundance of the compound], in Lung, Macrophages, Cells, Cultured (PMID 26467187)
- 8-Bromo Cyclic Adenosine Monophosphate inhibits the reaction [[the compound results in decreased export across plasma membrane] which results in decreased export of bisbenzimide ethoxide trihydrochloride], in Trophoblasts, Cell Line, Tumor (PMID 30610963)
- the compound results in decreased export across plasma membrane, in Trophoblasts, Cell Line, Tumor (PMID 30610963)
- [the compound results in decreased export across plasma membrane] which results in decreased export of bisbenzimide ethoxide trihydrochloride, in Trophoblasts, Cell Line, Tumor (PMID 30610963)
- [the compound results in decreased export across plasma membrane] which results in decreased export of Zearalenone, in Trophoblasts, Cell Line, Tumor (PMID 30610963)
- the compound results in increased negative regulation of neuronal action potential, in Fetal Blood, Induced Pluripotent Stem Cells, Neural Stem Cells, Dopaminergic Neurons (PMID 27027565)
- the compound results in increased negative regulation of potassium ion transmembrane transport, in Fetal Blood, Induced Pluripotent Stem Cells, Neural Stem Cells, Dopaminergic Neurons (PMID 27027565)
- the compound results in increased negative regulation of sodium ion transmembrane transport, in Fetal Blood, Induced Pluripotent Stem Cells, Neural Stem Cells, Dopaminergic Neurons (PMID 27027565)
- the compound results in increased neutral lipid biosynthetic process, in Hepatocytes, Cell Line, Transformed (PMID 27014939)
- N-piperidinyl-(8-chloro-1-(2,4-dichlorophenyl)-1,4,5,6-tetrahydrobenzo(6,7)cyclohepta(1,2-c)pyrazole-3-carboxamide) inhibits the reaction [the compound results in increased neutral lipid biosynthetic process], in Hepatocytes, Cell Line, Transformed (PMID 27014939)
- the compound results in increased positive regulation of ERK1 and ERK2 cascade, in CHO Cells (PMID 26052038)
- the compound inhibits the reaction [8-hydroxy-11,12-epoxyeicosa-5,9,14-trienoic acid results in increased positive regulation of neutrophil migration], in Neutrophils (PMID 30102254)
- AM 251 inhibits the reaction [the compound inhibits the reaction [[[Medroxyprogesterone Acetate co-treated with Estradiol co-treated with 8-Bromo Cyclic Adenosine Monophosphate] results in increased prostaglandin secretion] which results in increased secretion of Dinoprostone]], in Endometrium, Stromal Cells, Cell Line, Transformed (PMID 26945481)
- AM 251 inhibits the reaction [the compound inhibits the reaction [[[Medroxyprogesterone Acetate co-treated with Estradiol co-treated with Cyclic AMP] results in increased prostaglandin secretion] which results in increased secretion of Dinoprostone]], in Decidua, Fibroblasts, Cells, Cultured (PMID 26945481)
- AM 281 inhibits the reaction [the compound inhibits the reaction [[[Medroxyprogesterone Acetate co-treated with Estradiol co-treated with 8-Bromo Cyclic Adenosine Monophosphate] results in increased prostaglandin secretion] which results in increased secretion of Dinoprostone]], in Endometrium, Stromal Cells, Cell Line, Transformed (PMID 26945481)
- AM 281 inhibits the reaction [the compound inhibits the reaction [[[Medroxyprogesterone Acetate co-treated with Estradiol co-treated with Cyclic AMP] results in increased prostaglandin secretion] which results in increased secretion of Dinoprostone]], in Decidua, Fibroblasts, Cells, Cultured (PMID 26945481)
- the compound inhibits the reaction [[[Medroxyprogesterone Acetate co-treated with Estradiol co-treated with 8-Bromo Cyclic Adenosine Monophosphate] results in increased prostaglandin secretion] which results in increased secretion of Dinoprostone], in Endometrium, Stromal Cells, Cell Line, Transformed (PMID 26945481)
- the compound inhibits the reaction [[[Medroxyprogesterone Acetate co-treated with Estradiol co-treated with Cyclic AMP] results in increased prostaglandin secretion] which results in increased secretion of Dinoprostone], in Decidua, Fibroblasts, Cells, Cultured (PMID 26945481)
- the compound affects reactive oxygen species metabolic process, in Endometrium, Cell Line, Tumor (PMID 29441458)
- [the compound affects reactive oxygen species metabolic process] which results in increased abundance of Reactive Oxygen Species, in Endometrium, Cell Line, Tumor (PMID 29441458)
- iodoresiniferatoxin inhibits the reaction [[the compound affects reactive oxygen species metabolic process] which results in increased abundance of Reactive Oxygen Species], in Endometrium, Cell Line, Tumor (PMID 29441458)
- [Zoledronic Acid affects regulation of cellular metabolic process] which results in increased abundance of the compound, in Kidney Tubules, Proximal, Epithelial Cells, Cell Line (PMID 28871336)
- the compound affects regulation of mini excitatory postsynaptic potential, in Fetal Blood, Induced Pluripotent Stem Cells, Neural Stem Cells, Dopaminergic Neurons (PMID 27027565)
- the compound affects regulation of mitochondrial membrane potential, in Endometrium, Cell Line, Tumor (PMID 29441458)
- iodoresiniferatoxin inhibits the reaction [the compound affects regulation of mitochondrial membrane potential], in Endometrium, Cell Line, Tumor (PMID 29441458)
- [Verapamil results in decreased signal release] which results in decreased export of the compound, in Intestines, Organoids (PMID 30102254)

Compound: anandamide (MeSH C078814)
